Cellulose degradation in Xanthomonas campestris pv. campestris (strain ATCC 33913 / DSM 3586 / NCPPB 528 / LMG 568 / P 25)

Class: Glycan metabolism

Member: Cellobionic acid phosphorylase, gene XCC4077, UniProt Q8P3J4, EC 2.4.1.321
  4-O-beta-D-glucopyranosyl-D-gluconate + phosphate = D-gluconate + alpha-D-glucose 1-phosphate [RHEA:11564] PMID:24055472
  Evidence for the pathway: experimental (PMID:24055472)
